UDP-N-acetylglucosamine--N-acetylmuramyl-(pentapeptide) pyrophosphoryl-undecaprenol N-acetylglucosamine transferase (murG, b0090, UniProt P17443); also called Undecaprenyl-PP-MurNAc-pentapeptide-UDPGlcNAc GlcNAc transferase

Organism: Escherichia coli K-12 MG1655
EC: 2.4.1.227
Location: Cell inner membrane; Peripheral membrane protein
General function: Involved in undecaprenyldiphospho-muramoylpentapeptide beta-N-acetylglucosaminyltransferase activity
Specific function: Cell wall formation. Catalyzes the transfer of a GlcNAc subunit on undecaprenyl-pyrophosphoryl-MurNAc-pentapeptide (lipid intermediate I) to form undecaprenyl-pyrophosphoryl-MurNAc- (pentapeptide)GlcNAc (lipid intermediate II)

Reactions
Undecaprenyl-diphospho-N-acetylmuramoyl-L-alanyl-D-glutamyl-meso-2,6-diaminopimeloyl-D-alanyl-D-alanine + Uridine diphosphate-N-acetylglucosamine => Uridine 5'-diphosphate + Hydrogen ion + lipid II(A)

Metabolites
GlcNAc-(1->4)-Mur2Ac(oyl-L-Ala-gamma-D-Glu-L-Lys-D-Ala-D-Ala)-diphosphoundecaprenol; Hydrogen ion; lipid II(A); Mur2Ac(oyl-L-Ala-gamma-D-Glu-L-Lys-D-Ala-D-Ala)-diphosphoundecaprenol; MurAc(oyl-L-Ala-D-gamma-Glu-L-Lys-D-Ala-D-Ala)-diphospho-undecaprenol; N-Acetylmuramoyl-L-alanyl-D-glutamyl-L-lysyl-D-alanyl-D-alanine-diphosphoundecaprenyl-N-acetylglucosamine; N-Acetylmuramoyl-L-alanyl-D-glutamyl-meso-2,6-diaminopimelyl-D-alanyl-D-alanine-diphosphoundecaprenol; Undecaprenyl-diphospho-N-acetylmuramoyl-(N-acetylglucosamine)-L-alanyl-D-glutaminyl-meso-2,6-diaminopimeloyl-D-alanyl-D-alanine; Undecaprenyl-diphospho-N-acetylmuramoyl-(N-acetylglucosamine)-L-alanyl-D-glutamyl-meso-2,6-diaminopimeloyl-D-alanyl-D-alanine; Undecaprenyl-diphospho-N-acetylmuramoyl-(N-acetylglucosamine)-L-alanyl-gamma-D-glutamyl-L-lysyl-D-alanyl-D-alanine; Undecaprenyl-diphospho-N-acetylmuramoyl-L-alanyl-D-glutamyl-meso-2,6-diaminopimeloyl-D-alanyl-D-alanine; Uridine 5'-diphosphate; Uridine diphosphate-N-acetylglucosamine

Gene Ontology
Function: acetylglucosaminyltransferase activity; binding; carbohydrate binding; catalytic activity; transferase activity; transferase activity, transferring glycosyl groups; transferase activity, transferring hexosyl groups; UDP-glycosyltransferase activity; undecaprenyldiphospho-muramoylpentapeptide beta-N-acetylglucosaminyltransferase activity
Process: alcohol metabolic process; amino sugar metabolic process; carbohydrate metabolic process; cellular lipid metabolic process; lipid glycosylation; lipid metabolic process; lipid modification; metabolic process; monosaccharide metabolic process; primary metabolic process; small molecule metabolic process; UDP-N-acetylgalactosamine biosynthetic process; UDP-N-acetylgalactosamine metabolic process

References
PMID 9278503, PMID 8449890, PMID 10892798, PMID 16738553, PMID 2197603, PMID 1649817, PMID 2187180, PMID 1630901